Thiamine diphosphate biosynthesis in Salinispora arenicola (strain CNS-205)

Class: Cofactor biosynthesis

Member: Thiazole synthase, gene thiG (Sare_4277), UniProt A8M4E3, EC 2.8.1.10
  [ThiS sulfur-carrier protein]-C-terminal-Gly-aminoethanethioate + 2-iminoacetate + 1-deoxy-D-xylulose 5-phosphate = [ThiS sulfur-carrier protein]-C-terminal Gly-Gly + 2-[(2R,5Z)-2-carboxy-4-methylthiazol-5(2H)-ylidene]ethyl phosphate + 2 H2O + H(+) [RHEA:26297]
  Location: Cytoplasm
  Evidence for the pathway: by sequence model

Sub-pathway: thiamine phosphate from 4-amino-2-methyl-5-diphosphomethylpyrimidine and 4-methyl-5-(2-phosphoethyl)-thiazole
Step 1 of 1: Thiamine-phosphate synthase, gene thiE (Sare_4280), UniProt A8M4E6, EC 2.5.1.3
  2-[(2R,5Z)-2-carboxy-4-methylthiazol-5(2H)-ylidene]ethyl phosphate + 4-amino-2-methyl-5-(diphosphooxymethyl)pyrimidine + 2 H(+) = thiamine phosphate + CO2 + diphosphate [RHEA:47844]
  2-(2-carboxy-4-methylthiazol-5-yl)ethyl phosphate + 4-amino-2-methyl-5-(diphosphooxymethyl)pyrimidine + 2 H(+) = thiamine phosphate + CO2 + diphosphate [RHEA:47848]
  4-methyl-5-(2-phosphooxyethyl)-thiazole + 4-amino-2-methyl-5-(diphosphooxymethyl)pyrimidine + H(+) = thiamine phosphate + diphosphate [RHEA:22328]
  Cofactors: Mg(2+)
  Function: Condenses 4-methyl-5-(beta-hydroxyethyl)thiazole monophosphate (THZ-P) and 2-methyl-4-amino-5-hydroxymethyl pyrimidine pyrophosphate (HMP-PP) to form thiamine monophosphate (TMP).
  Evidence for the pathway: by sequence model
